Vtn
Organism: Mus musculus
Protein name: Vitronectin

Receptors in cell-cell communication lists:
Plaur (Urokinase plasminogen activator surface receptor): listed by Baccin 2020, Cain 2020, CellChatDB v2, CellTalkDB, ConnectomeDB2025, LIANA mouse consensus, NicheNet v1, OmniPath ligrecextra, Skelly 2018; VTN signalling; ecm-receptor; inferred from the human pair; predicted; ecm ligand; curators' verdict: irrelevant; PMID 29222114, 11773078, 8612711, 25671694, 8830783, 24465541, 16189514, 18376415
Itga5 (Integrin alpha-5): listed by Cain 2020, ConnectomeDB2025, LIANA mouse consensus, NicheNet v1, OmniPath ligrecextra, Skelly 2018; inferred from the human pair; stimulation; PMID 11331280, 23154389
Itga8 (Integrin alpha-8): listed by Cain 2020, CellTalkDB, ConnectomeDB2025, NicheNet v1, OmniPath ligrecextra, Skelly 2018; inferred from the human pair; stimulation; PMID 7559467
Itgav (Integrin alpha-V): listed by Cain 2020, CellTalkDB, ConnectomeDB2025, NicheNet v1, OmniPath ligrecextra, Skelly 2018; inferred from the human pair; stimulation; PMID 23154389, 29702083, 11156415, 1532572, 1693626, 1694173, 18599809, 33526813
Itgb6 (Integrin beta-6): listed by Cain 2020, ConnectomeDB2025, LIANA mouse consensus, NicheNet v1, OmniPath ligrecextra, Skelly 2018; inferred from the human pair; predicted; stimulation; PMID 33526813, 8120056
Tnfrsf11b (Tumor necrosis factor receptor superfamily member 11B): listed by Baccin 2020, Cain 2020, LIANA mouse consensus, NicheNet v1, OmniPath ligrecextra, Skelly 2018; predicted; ecm ligand; curators' verdict: incorrect; PMID 15799029
Itga2b (Integrin alpha-IIb): listed by Cain 2020, ConnectomeDB2025, NicheNet v1, OmniPath ligrecextra, Skelly 2018; inferred from the human pair; stimulation; PMID 1692034
Itgb1 (Integrin beta-1): listed by Cain 2020, ConnectomeDB2025, NicheNet v1, OmniPath ligrecextra, Skelly 2018; inferred from the human pair; stimulation; PMID 7559467, 32196115, 7716514
Itgb3 (Integrin beta-3): listed by Cain 2020, ConnectomeDB2025, NicheNet v1, OmniPath ligrecextra, Skelly 2018; inferred from the human pair; stimulation; PMID 11331280, 1692034, 1693626, 16195248
Itgb5 (Integrin beta-5): listed by Cain 2020, CellTalkDB, ConnectomeDB2025, NicheNet v1, Skelly 2018; inferred from the human pair; PMID 30937689, 1532572, 1694173, 18599809
Itgb8 (Integrin beta-8): listed by Cain 2020, ConnectomeDB2025, NicheNet v1, OmniPath ligrecextra, Skelly 2018; inferred from the human pair; stimulation; PMID 11156415
Itga3 (Integrin alpha-3): listed by Cain 2020, LIANA mouse consensus, OmniPath ligrecextra, Skelly 2018; stimulation; PMID 32196115
Kdr (Vascular endothelial growth factor receptor 2): listed by Cain 2020, LIANA mouse consensus, OmniPath ligrecextra, Skelly 2018; inhibition; PMID 32196115, 31677479
Pvr: listed by Baccin 2020, Cain 2020, ConnectomeDB2025, Skelly 2018; inferred from the human pair; ecm ligand; curators' verdict: incorrect; PMID 11437656
Cd47 (Leukocyte surface antigen CD47): listed by Cain 2020, LIANA mouse consensus, Skelly 2018
Itga2b+Itgb3: listed by Baccin 2020, CellChatDB v2, LIANA mouse consensus; VTN signalling; ecm-receptor; KEGG: mmu04512; ecm ligand; curators' verdict: correct; PMID 16988024
Itga8+Itgb1: listed by Baccin 2020, CellChatDB v2, LIANA mouse consensus; VTN signalling; ecm-receptor; KEGG: mmu04512; ecm ligand; curators' verdict: correct; PMID 16988024
Itgav+Itgb3: listed by Baccin 2020, CellChatDB v2, LIANA mouse consensus; VTN signalling; ecm-receptor; KEGG: mmu04512; ecm ligand; curators' verdict: correct; PMID 16988024
Itgav+Itgb5: listed by Baccin 2020, CellChatDB v2, LIANA mouse consensus; VTN signalling; ecm-receptor; KEGG: mmu04512; ecm ligand; curators' verdict: correct; PMID 16988024
Itgav+Itgb1: listed by CellChatDB v2, LIANA mouse consensus; VTN signalling; ecm-receptor; KEGG: mmu04512
Itgav+Itgb8: listed by CellChatDB v2, LIANA mouse consensus; VTN signalling; ecm-receptor; KEGG: mmu04512
A0A2R8W6P0: listed by OmniPath ligrecextra; PMID 32196115
A0A338P795: listed by OmniPath ligrecextra; stimulation; PMID 32196115, 1532572
C1qbp (Complement component 1 Q subcomponent-binding protein, mitochondrial): listed by ConnectomeDB2025; inferred from the human pair; PMID 8900153
Itgad+Itgb2: listed by Baccin 2020; ecm ligand; curators' verdict: correct; PMID 16988024
Nectin2 (Nectin-2): listed by OmniPath ligrecextra
Sdc1 (Syndecan-1): listed by NicheNet v1; predicted
Sdc2 (Syndecan-2): listed by NicheNet v1; predicted
Sdc4 (Syndecan-4): listed by NicheNet v1; predicted
Vegfa (Vascular endothelial growth factor A, long form): listed by Ding 2016